Pathway figure: Inhibition of Ape1 Redox Activity Promotes Odonto/osteogenic Differentiation of Dental Papilla Cells
Paper: Inhibition of Ape1 Redox Activity Promotes Odonto/osteogenic Differentiation of Dental Papilla Cells. Tian Chen, et al. Sci Rep. 2015;5:17483. PMC4671010, Figure 7
Automatic matches of the figure's words to Homo sapiens gene names (unchecked): WNT3A, WNT7A, WNT8B, WNT9A, WNT3, WNT5A, WNT10A, WNT6, WNT11, WNT7B, WNT8A, WNT5B, WNT16, WNT2B, APEX1, WNT10B, WNT4, WNT9B, WNT2, WNT1

Caption: The expression of Ape1 is attenuated during the maturation of DPCs. The existence of Ape1 is necessary for DPCs proliferation but may hinder the differentiation of DPCs. E3330 blocks the redox regulation which is one of two main functions (another one is DNA repair function) of Ape1, and enhances DPCs osteo/odontogenic differentiation capability by activating canonical Wnt signaling pathway.
